Peptidoglycan recycling in Colwellia psychrerythraea (strain 34H / ATCC BAA-681) (Vibrio psychroerythus)

Class: Cell wall biogenesis

Member: Anhydro-N-acetylmuramic acid kinase, gene anmK (CPS_4725), UniProt Q47V03, EC 2.7.1.170
  1,6-anhydro-N-acetyl-beta-muramate + ATP + H2O = N-acetyl-D-muramate 6-phosphate + ADP + H(+) [RHEA:24952]
  Evidence for the pathway: by sequence model
Member: N-acetylmuramic acid 6-phosphate etherase, gene murQ (CPS_2881), UniProt Q480D3, EC 4.2.1.126
  N-acetyl-D-muramate 6-phosphate + H2O = N-acetyl-D-glucosamine 6-phosphate + (R)-lactate [RHEA:26410]
  Evidence for the pathway: by sequence model
